A drug

Properties:
  Formula: C6464H9984N1708O2016S44. (C52H57FN9O13)n
  Type: Antibody-drug conjugate

Efficacy:
  Antineoplastic, Anti-TROP2 antibody, Topoisomerase I inhibitor

Diseases:
  Non-small cell lung cancer (EGFR-mutated)
  Breast cancer (HR positive, HER2 negative)

Targets:
  TACSTD2 (TROP2)
  TOP1

This drug is Datopotamab deruxtecan (USAN/INN).
KEGG drug D12359
Also called: Datopotamab deruxtecan (genetical recombination) (JAN); Datopotamab deruxtecan-dlnk; Datroway (TN)

Classification:
  Anatomical Therapeutic Chemical (ATC) classification > L ANTINEOPLASTIC AND IMMUNOMODULATING AGENTS > L01 ANTINEOPLASTIC AGENTS > L01F MONOCLONAL ANTIBODIES AND ANTIBODY DRUG CONJUGATES > L01FX Other monoclonal antibodies and antibody drug conjugates > L01FX35 Datopotamab deruxtecan
  Therapeutic category of drugs in Japan > 4  Agents affecting cellular function > 42  Antineoplastics > 429  Miscellaneous > 4291  Other Antitumors
  Target-based classification of drugs > Cell surface molecules and ligands > Other cell surface molecules > Other > TACSTD2 (TROP2)
  Target-based classification of drugs > Enzymes > Isomerases (EC5) > DNA topoisomerase > TOP1
  New drug approvals in the USA [br08319.html] > New molecular entities and new therapeutic biological products
  New drug approvals in Europe [br08329.html] > European public assessment reports (EPAR) authorised medicine
  New drug approvals in Japan [br08318.html] > Drugs with new active ingredients
  New drug approvals in the USA, Europe and Japan [br08328.html] > Approval dates by FDA, EMA and PMDA
  Pharmacogenomic biomarkers [br08341.html] > Somatic variations in targeted cancer therapies

Comment:
  Therapeutic category: 4291
  ATC code: L01FX35
  Product: D12359<JP/US>

Cross-references:
  CAS: 2238831-60-0
  PubChem: 497620772
